MNXR149985: 3'-hydroxyechinenone,donor:oxygen oxidoreductase (phoenicoxanthin-forming)

Reaction: 2 Reduced acceptor + 3'-hydroxyechinenone + 2 O2 = Phoenicoxanthin + 2 Acceptor + 3 H2O
Not balanced or not checked.
Compounds:
- Reduced acceptor (MNXM1102419; keggC:C00030)
- 3'-hydroxyechinenone (MNXM734800; chebi:80214), C40H54O2, charge 0, SMILES CC1=C(/C=C/C(C)=C/C=C/C(C)=C/C=C/C=C(C)/C=C/C=C(C)/C=C/C2=C(C)C(=O)CCC2(C)C)C(C)(C)C[C@H](O)C1
- O2 (MNXM735438; chebi:15379), O2, charge 0, SMILES O=O
- Phoenicoxanthin (MNXM3530; chebi:80216), C40H52O3, charge 0, SMILES CC1=C(/C=C/C(C)=C/C=C/C(C)=C/C=C/C=C(C)/C=C/C=C(C)/C=C/C2=C(C)C(=O)[C@@H](O)CC2(C)C)C(C)(C)CCC1=O
- Acceptor (MNXM8975; keggC:C00028)
- H2O (WATER; mnx:WATER), H2O, charge 0, SMILES [H]O[H]
EC numbers: 1.14.99.64 (zeaxanthin 4-ketolase)

The same reaction in each source database:
- KEGG R07566 (3'-hydroxyechinenone,donor:oxygen oxidoreductase (phoenicoxanthin-forming)): 3'-Hydroxyechinenone + 2 Reduced acceptor + 2 Oxygen <=> Phoenicoxanthin + 2 Acceptor + 3 H2O
